SYNM (synemin, intermediate filament protein)
Signalling relations curated in SPIKE. Organism: Homo sapiens.

- Interacts with: DTNA (IP) [PMID 11353857, 16713569]